Type: protein
Organism: Homo sapiens

Targets:
1. [this protein] destabilizes XBP1 by binding. PMID 19941857
2. [this protein] is a component of 26S Proteasome (complex). PMID 29636472

Regulator: PSMA6
Identifier: P60900
Protein name: Proteasome subunit alpha type-6